Phosphatidyl-myo-inositol-6-acyl-mannose (cpd36918) in ModelSEED biochemistry

formula C18H25O19PR3, charge -1; SMILES *C(=O)OC[C@H](COP(=O)([O-])O[C@H]1[C@H](O)[C@@H](O)[C@H](O)[C@@H](O)[C@H]1O[C@H]1O[C@H](COC(*)=O)[C@@H](O)[C@H](O)[C@@H]1O)OC(*)=O

Synonyms: AcPIM1; a 2-O-(6-O-acyl-alpha-D-mannosyl)-1-phosphatidyl-1D-myo-inositol

MetaCyc Phosphatidyl-myo-inositol-6-acyl-mannose

Formed in:
- 1-phosphatidyl-myo-inositol 2-mannose + ACYL-COA <=> CoA + Phosphatidyl-myo-inositol-6-acyl-mannose (rxn45478, EC 2.3.1.265)
Consumed in:
- GDP-mannose + Phosphatidyl-myo-inositol-6-acyl-mannose <=> GDP + H+ + Phosphatidyl-myo-inositol-Man-6-acyl-Man (rxn45977)